Organism: Homo sapiens
General function: Involved in metal ion binding
Specific function: Metallothioneins have a high content of cysteine residues that bind various heavy metals; these proteins are transcriptionally regulated by both heavy metals and glucocorticoids
Domains: Metallothio (PF00131)

Associated metabolites
Cadmium

Gene Ontology
Function: ion binding; cation binding; metal ion binding; binding

References
PMID 15489334, PMID 8119276, PMID 1425708, PMID 8049263

Protein: Metallothionein-1H (gene MT1H, UniProt P80294, HMDBP10888, locus 16q13); also called MT-0, MT-1H, MT-IH, Metallothionein-0, Metallothionein-IH